A compound

Properties:
Formula: C26H40O3
Exact mass: 400.2977
Mol weight: 400.594

The compound described above: 17beta-Hydroxy-5alpha-androstan-3-one cyclohexanecarboxylate
KEGG compound C15283

Cross-references:
PubChem: 17396280
ChEBI: 79785
NIKKAJI: J2.793.220G
